Regulator: NRCAM
Type: protein
Organism: Homo sapiens
Identifier: Q92823
Protein name: Neuronal cell adhesion molecule

Targets:
NRCAM up-regulates the quantity of ANK1 by relocalization. PMID 7961622
NRCAM up-regulates the quantity of ANK2 by relocalization. PMID 7961622
NRCAM up-regulates the quantity of ANK3 by relocalization. PMID 7961622